Possible Homo sapiens genes, matched automatically to the figure's text: ADIPOR1, DAPK1, TRAF6, MYD88

Caption: Proposed model for the role of DAPK1‐mediated Beclin‐1 phosphorylation and TTP‐mediated Bcl‐2 mRNA destabilization in autophagy leading to the suppression of inflammatory responses by gAcrp in macrophages. Bcl‐2 protein binds to Beclin‐1 through its BH3 domain. The activation of DAPK1 by gAcrp facilitates Beclin‐1 phosphorylation at Thr119 and inhibits binding to its inhibitory protein Bcl‐2, which leads to autophagosome formation. For the other way, the level of Bcl‐2 protein itself is reduced by gAcrp through TTP‐mediated mRNA instability. AMPKα1/FoxO3A axis signalling acts as an upstream pathway that leads to the induction of TTP protein. The Adipo1 receptor (AdipoR1), rather than the Adipo2 receptor, plays a predominant role in the modulation of DAPK/Beclin‐1 signalling and AMPK/FoxO3A/TTP/Bcl2 axis by gAcrp in macrophages. Both DAPK1 activation and TTP induction are involved in autophagy activation via the modulation of Beclin‐1 and Bcl‐2 protein interaction, which inhibits LPS‐primed inflammatory cytokines expression
Paper: Adiponectin inhibits inflammatory cytokines production by Beclin‐1 phosphorylation and B‐cell lymphoma 2 mRNA destabilization: role for autophagy induction. Nirmala Tilija Pun, et al. Br J Pharmacol. 2018 Apr;175(7):1066-1084. PMC5843704, F8
Pathway figure: Proposed model for the role of DAPK1‐mediated Beclin‐1 phosphorylation and TTP‐mediated Bcl‐2 mRNA destabilization in autophagy leading to the suppression of inflammatory responses by gAcrp in macrophages
